# Metabolic Syndrome X
Organism: Homo sapiens
Source: DisGeNet, disease

Members (21):
1. ADIPOQ, CCL2, CRP, HMGA1, HTR2C, IL18, IL6, INPPL1, INS, LBP, LEP, MTTP, NEIL1, NOS3, NR1I2, NR1I3, PON1, RETN, SHBG, SIRT1, TRIB3